Lipid IV(A) biosynthesis in Actinobacillus pleuropneumoniae serotype 3 (strain JL03)

Class: Glycolipid biosynthesis

Sub-pathway: lipid IV(A) from (3R)-3-hydroxytetradecanoyl-[acyl-carrier-protein] and UDP-N-acetyl-alpha-D-glucosamine
Step 2 of 6: UDP-3-O-acyl-N-acetylglucosamine deacetylase, gene lpxC (APJL_0025), UniProt B0BRI3, EC 3.5.1.108
  a UDP-3-O-[(3R)-3-hydroxyacyl]-N-acetyl-alpha-D-glucosamine + H2O = a UDP-3-O-[(3R)-3-hydroxyacyl]-alpha-D-glucosamine + acetate [RHEA:67816]
  Cofactors: Zn(2+)
  Evidence for the pathway: by sequence model
Step 6 of 6: Tetraacyldisaccharide 4'-kinase, gene lpxK (APJL_1290), UniProt B0BQL1, EC 2.7.1.130
  a lipid A disaccharide + ATP = a lipid IVA + ADP + H(+) [RHEA:67840]
  Evidence for the pathway: by sequence model
